MUC15 (Homo sapiens): relations recorded in Comparative Toxicogenomics Database
Pathway Commons computed the links between genes from records about chemicals. Many just mean that two genes share a chemical or a treatment in the cited papers.

MUC15 has its expression controlled by NOG [PMID 27188386]; TGFB1 [PMID 30165855].
MUC15 is affected by 17beta-estradiol [PMID 30165855]; Arsenic [PMID 32525701]; CGP 52608 [PMID 28238834]; arsenite(3-) [PMID 23974009]; avobenzone [PMID 31016361]; belinostat [PMID 26272509, 27188386]; benzo[a]pyrene [PMID 20106945, 21632981, 27901495, 32234424]; bis(2-ethylhexyl) phthalate [PMID 31163220]; bisphenol A [PMID 33391824]; copper(II) sulfate [PMID 19549813]; cyclosporin A [PMID 20106945, 25562108]; dorsomorphin [PMID 27188386]; mercury dibromide [PMID 26272509, 27188386]; nickel atom [PMID 24768652]; p-chloromercuribenzoic acid [PMID 26272509, 27188386]; panobinostat [PMID 26272509, 27188386]; phenylmercury acetate [PMID 26272509, 27188386]; quercetin [PMID 21632981]; sodium dodecyl sulfate [PMID 31734321]; trichostatin A [PMID 24935251, 26272509, 27188386]; valproic acid [PMID 23179753, 24383497, 24935251, 26272509, 27188386, 28001369]; vorinostat [PMID 26272509, 27188386].
MUC15 is in a complex with RORA.